# PR:Q13164

Organism: Homo sapiens
Source: iPTMnet

Substrates (phosphorylation sites) (1):
- MEF2A (myocyte enhancer factor 2A): T312 (PRO); T319 (PRO); PMID 10849446
